L-arginine biosynthesis in Methylococcus capsulatus (strain ATCC 33009 / NCIMB 11132 / Bath)

Class: Amino-acid biosynthesis

Sub-pathway: L-arginine from L-ornithine and carbamoyl phosphate
Step 1 of 3: Ornithine carbamoyltransferase, gene argF (MCA2080), UniProt Q606D8, EC 2.1.3.3
  carbamoyl phosphate + L-ornithine = L-citrulline + phosphate + H(+) [RHEA:19513]
  Location: Cytoplasm
  Function: Reversibly catalyzes the transfer of the carbamoyl group from carbamoyl phosphate (CP) to the N(epsilon) atom of ornithine (ORN) to produce L-citrulline.
  Evidence for the pathway: by sequence model
Step 2 of 3: Argininosuccinate synthase, gene argG (MCA1099), UniProt Q609X7, EC 6.3.4.5
  L-citrulline + L-aspartate + ATP = 2-(N(omega)-L-arginino)succinate + AMP + diphosphate + H(+) [RHEA:10932]
  Location: Cytoplasm
  Evidence for the pathway: by sequence model
Step 3 of 3: Argininosuccinate lyase, gene argH (MCA1248), UniProt Q609I6, EC 4.3.2.1
  2-(N(omega)-L-arginino)succinate = fumarate + L-arginine [RHEA:24020]
  Location: Cytoplasm
  Evidence for the pathway: by sequence model

Sub-pathway: L-ornithine and N-acetyl-L-glutamate from L-glutamate and N(2)-acetyl-L-ornithine (cyclic)
Step 1 of 1: Arginine biosynthesis bifunctional protein ArgJ, gene argJ (MCA1679), UniProt Q607S6, EC 2.3.1.35, 2.3.1.1
  N(2)-acetyl-L-ornithine + L-glutamate = N-acetyl-L-glutamate + L-ornithine [RHEA:15349]
  L-glutamate + acetyl-CoA = N-acetyl-L-glutamate + CoA + H(+) [RHEA:24292]
  Location: Cytoplasm
  Evidence for the pathway: by sequence model

Sub-pathway: N(2)-acetyl-L-ornithine from L-glutamate
Step 1 of 4: Arginine biosynthesis bifunctional protein ArgJ, gene argJ (MCA1679), UniProt Q607S6, EC 2.3.1.35, 2.3.1.1
  N(2)-acetyl-L-ornithine + L-glutamate = N-acetyl-L-glutamate + L-ornithine [RHEA:15349]
  L-glutamate + acetyl-CoA = N-acetyl-L-glutamate + CoA + H(+) [RHEA:24292]
  Location: Cytoplasm
  Evidence for the pathway: by sequence model
Step 2 of 4: Acetylglutamate kinase, gene argB (MCA2781), UniProt Q603M3, EC 2.7.2.8
  N-acetyl-L-glutamate + ATP = N-acetyl-L-glutamyl 5-phosphate + ADP [RHEA:14629]
  Location: Cytoplasm
  Evidence for the pathway: by sequence model
